benzoylformate decarboxylase (EC 4.1.1.7): catalytic mechanism

Benzoylformate decarboxylase is a thiamine diphosphate dependent enzyme. It catalyses the formation of carbon dioxide from bezoylformate and is part of the pathway that synthesises benzoate from (R)-mandelate.
Reference protein: Benzoylformate decarboxylase, mdlC (P20906) of Pseudomonas putida (Arthrobacter siderocapsulatus)
Reaction: phenylglyoxylate (CHEBI:36656) + hydron (CHEBI:15378) => carbon dioxide (CHEBI:16526) + benzaldehyde (CHEBI:17169)

Mechanism proposal 1 (rating 2 of 3): This alternative mechanism is based off more up to date computational experiments (26/06/2018), which used density functional theory calculations. The mechanism begins with intramolecular proton transfer within the cofactor which activates it for nucleophilic attack on phenylglyoxylate. This results in an oxyanion being formed which can accept a proton from the His70/Glu28 proton relay system. Carbon dioxide is then eliminated with TDP acting as an electron sink. TDP then tautomerizes, this is facilitated by another intramolecular proton transfer. The oxyanion is regenerated by the proton relay system, and its collapse leads to TDP being cleaved and the product being formed. TDP then undergoes a final intramolecular proton transfer which results in the cofactor being regenerated in its native state. See other mechanism for further references.
Step 1. There is intramolecular proton transfer within the cofactor, resulting in an ylide being formed.
Step 2. The carboanion of the ylide performs a nucleophilic attack on the carbonyl carbon resulting in an oxyanion intermediate being formed.
Step 3. The oxyanion accepts a proton from His70, which accepts a proton from Glu28 in a proton relay.
Step 4. Carbon dioxide is eliminated from the intermediate, with TDP acting as an electron sink.
Step 5. TDP initiates a double bond rearrangement which results in an intramolecular proton transfer within the intermediate.
Step 6. The hydroxyl oxygen is deprotonated by the Glu28/His70 proton relay system, resulting in the formation of another oxyanion.
Step 7. The imine nitrogen of the cofactor then accepts a proton from the relay system.
Step 8. The collapse of the oxyanion leads to the elimination of TDP and the formation of the product.
Step 9. The cofactor is regenerated in its native state via an intramolecular proton transfer.
Chemical components: bimolecular nucleophilic addition, intermediate terminated, native state of cofactor regenerated, overall product formed, proton relay, tautomerisation (not keto-enol), cofactor used, decarboxylation, intermediate formation, proton transfer, intramolecular elimination
References: A Theoretical Study of the Benzoylformate Decarboxylase Reaction Mechanism. (PMID:29998094)

Mechanism proposal 2 (rating 2 of 3): In this 3rd proposed mechanism, based off the same 2018 computational study, decarboxylation occurs immediately after the formation of the substrate-cofactor intermediate. The difference barrier energies between these two mechanisms is not sufficiently high to conclude which is the more accurate. See the other mechanisms for the references.
Step 1. There is intramolecular proton transfer within the cofactor, resulting in an ylide being formed.
Step 2. The carboanion of the ylide performs a nucleophilic attack on the carbonyl carbon resulting in an oxyanion intermediate being formed.
Step 3. Carbon dioxide is eliminated from the intermediate, with TDP acting as an electron sink.
Step 4. The enolate oxygen accepts a proton from the His70/Glu28 proton relay system.
Step 5. TDP initiates a double bond rearrangement which results in an intramolecular proton transfer within the intermediate.
Step 6. The hydroxyl oxygen is deprotonated by the Glu28/His70 proton relay system, resulting in the formation of another oxyanion.
Step 7. The imine nitrogen of the cofactor then accepts a proton from the relay system.
Step 8. The collapse of the oxyanion leads to the elimination of TDP and the formation of the product.
Step 9. The cofactor is regenerated in its native state via an intramolecular proton transfer.
Chemical components: bimolecular nucleophilic addition, intermediate terminated, native state of cofactor regenerated, overall product formed, proton relay, tautomerisation (not keto-enol), cofactor used, decarboxylation, intermediate formation, proton transfer, intramolecular elimination

Mechanism proposal 3 (rating 1 of 3): Glu47E deprotonates the thiamine diphosphate cofactor, which initiates double bond rearrangement that results in the deprotonation of the N=CH-S group, activating the thiamine diphosphate cofactor. The carbanion of thiamine diphosphate attacks the carbonyl carbon of alpha-oxo-benzeneacetic acid in a nucleophilic addition. The formed oxyanion deprotonates His70E. Carbon dioxide eliminates from the covalently attached aromatic intermediate. Thiamine diphosphate acts as an electron sink. Thiamine diphosphate initiates a double bond rearrangement, which results in the intermediate being protonated by His281A. His70E deprotonates the hydroxide of the intermediate, which initiates an elimination which results in a reformation of the carbanionic activated cofactor and the benzaldehyde product. The carbanion of the thiamine diphosphate cofactor deprotonates the adjacent amine, which initiates double bond rearrangement that results in the deprotonation of Glu47E. His281A deprotonates water.
Step 1. Glu47E deprotonates the thiamine diphosphate cofactor, which initiates double bond rearrangement that results in the deprotonation of the N=CH-S group, activating the cofactor.
Step 2. The carbanion of thiamine diphosphate attacks the carbonyl carbon of alpha-oxo-benzeneacetic acid in a nucleophilic addition. The formed oxyanion deprotonates His70E
Step 3. Carbon dioxide eliminates from the covalently attached aromatic intermediate. Thiamine diphosphate acts as an electron sink.
Step 4. Thiamine diphosphate initiates a double bond rearrangement, which results in the intermediate being protonated by His281A.
Step 5. His70E deprotonates the hydroxide of the intermediate, which initiates an elimination which results in a reformation of the carbanionic activated cofactor and the benzaldehyde product.
Step 6. The carbanion of the thiamine diphosphate cofactor deprotonates the adjacent amine, which initiates double bond rearrangement that results in the deprotonation of Glu47E. His281A deprotonates water.
Chemical components: bimolecular nucleophilic addition, native state of cofactor regenerated, inferred reaction step, overall product formed, bimolecular elimination, native state of enzyme regenerated, assisted tautomerisation (not keto-enol), unimolecular elimination by the conjugate base, aldol addition, intermediate collapse, cofactor used, overall reactant used, intermediate formation, proton transfer
References: Structural and Kinetic Analysis of Catalysis by a Thiamin Diphosphate-Dependent Enzyme, Benzoylformate Decarboxylase† (PMID:12590569); The Crystal Structure of Benzoylformate Decarboxylase at 1.6 Å Resolution: Diversity of Catalytic Residues in Thiamin Diphosphate-Dependent Enzymes†,‡ (PMID:9665697)

Catalytic residues:
- Gly25 (Gly25 in PDB 1mcz chain E, CATH 3.40.50.970), main-N: electrostatic stabiliser, hydrogen bond donor
- His70 (His70 in PDB 1mcz chain E, CATH 3.40.50.970): electrostatic stabiliser, hydrogen bond acceptor, hydrogen bond donor, proton acceptor, proton donor, proton relay
- Glu47 (Glu47 in PDB 1mcz chain E, CATH 3.40.50.970): hydrogen bond acceptor, hydrogen bond donor, proton acceptor, proton donor
- Glu28 (Glu28 in PDB 1mcz chain E, CATH 3.40.50.970): electrostatic stabiliser, hydrogen bond acceptor, hydrogen bond donor, proton acceptor, proton donor
- Ser26 (Ser26 in PDB 1mcz chain E, CATH 3.40.50.970): electrostatic stabiliser, hydrogen bond acceptor, hydrogen bond donor
- His281 (His281 in PDB 1mcz chain F, CATH 3.40.50.1220): hydrogen bond acceptor, hydrogen bond donor, proton acceptor, proton donor
- Gly401 (Gly401 in PDB 1mcz chain F, CATH 3.40.50.970), main-C: electrostatic stabiliser, hydrogen bond acceptor
